ORC1 has a role in nucleosome organization at replication origins
Organism: Saccharomyces cerevisiae S288C
Type: Gene Ontology causal activity model

Activities in causal order:
1. activity of ORC1 [mutant phenotype: PMID 37020028]
   is causally upstream of or within step 2 (nucleosome organization) [mutant phenotype: PMID 37020028]
2. nucleosome organization
   part of: DNA replication initiation [PMID 37020028]

Gene products: ORC1